MNXR138519: 2-hydroxy-6-ketononotrienedioate hydrolase

Reaction: 2 H(+) + 2-hydroxypenta-2,4-dienoic acid + fumarate = 2-hydroxy-6-oxonona-2,4,7-trienedioic acid + H2O
Mass and charge balanced.
Compounds:
- H(+) (MNXM1; mnx:PROTON), H, charge 1, SMILES [H+]
- 2-hydroxypenta-2,4-dienoic acid (MNXM733877; chebi:18355), C5H6O3, charge 0, SMILES C=CC=C(O)C(=O)O
- fumarate (MNXM737340; chebi:29806), C4H2O4, charge -2, SMILES O=C([O-])/C=C/C(=O)[O-]
- 2-hydroxy-6-oxonona-2,4,7-trienedioic acid (MNXM726882; chebi:31082), C9H8O6, charge 0, SMILES O=C(O)C=CC(=O)C=CC=C(O)C(=O)O
- H2O (WATER; mnx:WATER), H2O, charge 0, SMILES [H]O[H]
EC numbers: 3.7.1.14 (2-hydroxy-6-oxonona-2,4-dienedioate hydrolase)

The same reaction in each source database:
- BiGG HKNTDH (2-hydroxy-6-ketononotrienedioate hydrolase): Fumarate + H+ + 2-Oxopent-4-enoate = H2O H2O + 2-hydroxy-6-ketononatrienedioate
- BiGG HKNTDH_1 (2-hydroxy-6-ketononotrienedioate hydrolase): Fumarate + 2 H+ + 2-Oxopent-4-enoate = H2O H2O + 2-hydroxy-6-ketononatrienedioate
- VMH HKNTDH: Water + 2-hydroxy-6-ketononatrienedioate => h + Fumarate + 2-Oxopent-4-enoate
